Relations of Homo sapiens ERC2-IT1 in Comparative Toxicogenomics Database, through Pathway Commons

ERC2-IT1 is affected by benzo[a]pyrene [PMID 27901495]; copper(II) sulfate [PMID 19549813]; hydroquinone O-beta-D-glucopyranoside [PMID 17103032]; silicon dioxide [PMID 23806026]; valproic acid [PMID 23527032, 29154799].